An enzyme class
Reactions measured:
- NADP+ + Tetrahydrobiopterin <-> H+ + NADPH + 6-Lactoyl-5,6,7,8-tetrahydropterin
- NAD+ + Acetoin <-> NADH + H+ + Dimethylglyoxal
- H+ + NADPH + Methylglyoxal <-> NADP+ + Hydroxyacetone
- NADP+ + 7,8-Dihydrobiopterin <-> H+ + NADPH + Sepiapterin
- NADP+ + 6-Lactoyl-5,6,7,8-tetrahydropterin <-> H+ + NADPH + 6-Pyruvoyltetrahydropterin
- H+ + NADPH + p-Nitrobenzaldehyde <-> NADP+ + p-Nitrobenzyl alcohol
- H+ + NADPH + 9,10-Phenanthroquinone <-> NADP+ + Phenanthrene-9,10-diol
- H+ + NADPH + Phenylglyoxal <-> Unknown + NADP+
- H+ + NADPH + Dimethylglyoxal <-> NADP+ + Acetoin
- NADP+ + Methylglyoxal <-> Unknown + H+ + NADPH
- H+ + NADPH + 1-Phenyl-1,2-propanedione <-> Unknown + NADP+
- H+ + NADPH + 2,4-Pentanedione <-> Unknown + NADP+
- NADH + H+ + 1-Phenyl-1,2-propanedione <-> Unknown + NAD+
- H+ + NADPH + Acetoin <-> NADP+ + 2,3-Butanediol
- NADH + H+ + Sepiapterin <-> NAD+ + 7,8-Dihydrobiopterin
- H+ + NADPH + Acetophenone <-> Unknown + NADP+
- H+ + NADPH + Propiophenone <-> Unknown + NADP+
- H+ + NADPH + Benzylacetone <-> Unknown + NADP+
- H+ + NADPH + 1,4-Benzoquinone <-> Unknown + NADP+
- H+ + NADPH + Benzil <-> Unknown + NADP+
- H+ + NADPH + Menadione <-> NADP+ + Menadiol

EC 1.1.1.153, sepiapterin reductase (SABIO-RK enzyme)
Other names: 7,8-dihydrobiopterin:NADP+ oxidoreductase; SR
Class: Oxidoreductases > Acting on the CH-OH group of donors > With NAD(+) or NADP(+) as acceptor